Reaction: butirosin B = butirosin A + 4 H(+)
Mass and charge balanced.
Compounds:
- butirosin B (MNXM10838; chebi:65085), C21H45N5O12, charge 4, SMILES [NH3+]CC[C@H](O)C(=O)N[C@@H]1C[C@H]([NH3+])[C@@H](O[C@H]2O[C@H](C[NH3+])[C@@H](O)[C@H](O)[C@H]2[NH3+])[C@H](O[C@@H]2O[C@H](CO)[C@@H](O)[C@H]2O)[C@H]1O
- butirosin A (MNXM1107934; chebi:65112), C21H41N5O12, charge 0, SMILES NCC[C@H](O)C(=O)N[C@@H]1C[C@H](N)[C@@H](O[C@H]2O[C@H](CN)[C@@H](O)[C@H](O)[C@H]2N)[C@H](O[C@@H]2O[C@H](CO)[C@H](O)[C@H]2O)[C@H]1O
- H(+) (MNXM1; mnx:PROTON), H, charge 1, SMILES [H+]

The same reaction in each source database:
- KEGG: Butirosin B <=> Butirosin A
- MetaCyc: butirosin B => butirosin A
- ModelSEED: Butirosin B = Butirosin A

Names: butirocin epimerase; R08911
EC numbers: 5.1.3; 5.1.3.-
Source identifiers: KEGG R08911, MetaCyc RXN-13219, ModelSEED rxn15865
MetaNetX MNXR112402
